# Scrn1
Organism: Mus musculus
Protein name: Secernin-1

Receptors in cell-cell communication lists:
1. NONE: listed by Yuzwa 2016